JAK‐STAT signaling pathway and Cytokine‐cytokine receptor interaction
Human hair follicle transcriptome profiling: a minimally invasive tool to assess molecular adaptations upon low‐volume, high‐intensity interval training. Jing Zhang, et al. Physiol Rep. 2017 Dec;5(23):e13534. PMC5727284, Figure 5

Graphical visualization of the key KEGG pathways that were considered distinctly downregulated: (A) JAK‐STAT signaling pathway, and (B) Cytokine‐cytokine receptor interaction. The differential expression analysis results for individual genes were shown through color masks on the boxes sanding for the corresponding genes, with a color gradient of red to green representing decreased to increased expression levels.
